Renal filtration enabled by gla Drer
Organism: Danio rerio
Type: Gene Ontology causal activity model

Activities:
1. activity of gla [mutant phenotype: PMID 35242583]
   is causally upstream of or within renal filtration [mutant phenotype: PMID 35242583]

2. activity of gla [mutant phenotype: PMID 35242583]
   is causally upstream of or within podocyte development [mutant phenotype: PMID 35242583]

Gene products: gla